meromycolic acid (3R)-3-hydroxyacyl-[acyl-carrier protein] dehydratase HadD
KEGG ortholog K27074
Symbol: hadD
EC: 4.2.1.-

## Reactions catalysed
  Ultra-long-chain di-unsaturated (3R)-3-hydroxyacyl-[acyl-carrier protein] <=> Ultra-long-chain di-unsaturated trans-2-enoyl-[acyl-carrier protein] + H2O (R13272)

## Pathways
  Mycolic acid biosynthesis (map00074)
  Metabolic pathways (map01100)
  Biosynthesis of secondary metabolites (map01110)

## Modules
  Meromycolic acid biosynthesis, initiation and elongation FAS II (KasA and KasB) (M00886)

## Functional classification
  KEGG Orthology (KO) > Brite Hierarchies > Protein families: metabolism > Lipid biosynthesis proteins
  Lipid biosynthesis proteins > Fatty acid synthase > Component type

## Genes in model organisms
  Mycobacterium tuberculosis H37Rv: Rv0504c

## Cross-references
  COG: COG2030

## References
  Lefebvre C et al. HadD, a novel fatty acid synthase type II protein, is essential for alpha- and epoxy-mycolic acid biosynthesis and mycobacterial fitness. Sci Rep 8:6034 (2018) doi:10.1038/s41598-018-24380-5
  Lefebvre C et al. Discovery of a novel dehydratase of the fatty acid synthase type II critical for ketomycolic acid biosynthesis and virulence of Mycobacterium tuberculosis. Sci Rep 10:2112 (2020) doi:10.1038/s41598-020-58967-8
